Organism: Homo sapiens
Source: CORUM
Cell line: HMVEC-d cells
Purification: coimmunoprecipitation
Reference: PMID 26121674

Subunits (2):
- BRCA1 (BRCA1 DNA repair associated): Breast cancer type 1 susceptibility protein
- IFI16 (interferon gamma inducible protein 16): Gamma-interferon-inducible protein 16

Complex: IFI16-BRCA1 complex
IFI16-BRCA1 complex formation increases in the presence of nuclear viral genomes during de novo infection with Kaposi's sarcoma-associated herpesvirus, Epstein-Barr virus, and herpes simplex virus type-1 leading to IFI16-inflammasome formation.
Synonyms: BRCA1-IFI16 complex
Functions: nucleus; innate immune response; defense response to virus; regulation of type I interferon-mediated signaling pathway; response to dsDNA
